A drug

[Properties]
  Formula: (C5H6NO3)2. Ca
  Exact mass: 296.0321
  Mol weight: 296.29

[Efficacy]
  Supplement (calcium)

The drug described above: Calcium pidolate
KEGG drug D07605
Also called: Ibercal (TN)

[Cross-references]
  CAS: 31377-05-6
  PubChem: 51091915
  LigandBox: D07605
  NIKKAJI: J278.104B
